MTDH (metadherin)
Signalling relations curated in SPIKE. Organism: Homo sapiens.

Interacts with: EIF1B (Y2H) [PMID 17145710]; PAG1 (IP) [PMID 18316612]; RELA (IP) [PMID 18316612]